Transcription factor: GC (GC vitamin D binding protein)
Species: Homo sapiens
Database: OmniPath curated transcription factor targets

Targets, with the resources that list them (1):
- THBS1 (thrombospondin 1): PAZAR; PMID 7798257
